MNXR173138: 3-beta-D-glucosyl-D-glucose:phosphate alpha-D-glucosyltransferase

Reaction: beta-D-glucose + alpha-D-glucose 1-phosphate = beta-D-glucosyl-(1->3)-D-glucose + phosphate
Mass and charge balanced.
EC numbers: 2.4.1.31 (laminaribiose phosphorylase)

The same reaction in each source database:
- ModelSEED rxn15100 (3-beta-D-glucosyl-D-glucose:phosphate alpha-D-glucosyltransferase; R06058; laminaribiose phosphorylase): Phosphate + Laminariaceae = Glucose-1-phosphate + beta-D-Glucose
